A biochemical reaction

## Equation
(2R)-2-Hydroxy fatty acid + Oxygen <=> Fatty acid + H2O + CO2

## Compounds
  H2O (C00001, H2O)
  Oxygen (C00007, O2)
  CO2 (C00011, CO2)
  Fatty acid (C00162, CHO2R)
  (2R)-2-Hydroxy fatty acid (C22228)

This reaction is 2-hydroxy fatty acid:oxygen oxidoreductase (CO2,H2O-forming).
KEGG reaction R12585

## Enzymes
  2-hydroxy fatty acid dioxygenase (EC 1.14.18.12)
